EXOSC4 (exosome component 4)
Signalling relations curated in SPIKE. Organism: Homo sapiens.

Interacts with: NEK1 (Y2H) [PMID 15231747, 17145710]; EXOSC2 (Y2H) [PMID 12419256, 17145710]; CCR5 (Y2H) [PMID 17145710]; FAHD1 (Y2H) [PMID 15231747]; GADD45GIP1 (Y2H) [PMID 15231747]; EEF1A1 (IP) [PMID 15231747, 16189514]; LRRC8D (IP) [PMID 15231747, 16189514]; EXOSC3 (IP) [PMID 15231747, 16189514]; HLA-B (Y2H) [PMID 17145710, 17353931]; GTF2IRD1 (IP) [PMID 15231747, 16189514]; MPZL1 (IP) [PMID 16189514]; SMPD4 (Y2H) [PMID 15231747]; SKIC2 (IP) [PMID 15231747, 16189514]; TSEN15 (IP) [PMID 15231747, 16189514]; AKR1A1 (IP) [PMID 15231747, 16189514]; HNRNPD (Y2H) [PMID 17145710]; EXOSC10 (Y2H) [PMID 15231747, 17145710]; EXOSC7 (IP) [PMID 12419256, 16189514]; LOC440264 (Y2H) [PMID 15231747]; DXO (IP) [PMID 15231747, 16189514]; EXOSC9 (Y2H) [PMID 15231747, 17145710]; EXOSC1 (IP) [PMID 15231747, 16189514]